Caption: KEGG pathway-based sugar metabolism in Lactobacillus isolated from Chinese sauerkraut. PTS (phosphotransferase systems) and PM (plasma membrane transporter) are involved in sugar transport. Genes encoded enzymes are shown in blue. Red lines with bars indicate a potential missing reaction in L. fermentum S8641
Paper: Lactic Acid Bacteria in Chinese Sauerkraut: Its Isolation and In Vitro Probiotic Properties. Ming-Yang Han, et al. Foods. 2025 Aug;14(15). PMC12346754, F2
Pathway figure: KEGG pathway-based sugar metabolism in Lactobacillus isolated from Chinese sauerkraut
